(2R)-3-phospho-glyceroyl phosphate + alpha-D-mannose 1-phosphate = alpha-D-mannose 1,6-bisphosphate + (2R)-3-phosphoglycerate + H(+)
Rhea reaction RHEA:70907

Left side:
- (2R)-3-phospho-glyceroyl phosphate [3-phosphonato-D-glyceroyl phosphate(4−)]: CHEBI:57604; formula C3H4O10P2, charge -4; SMILES O=C(OP(=O)([O-])[O-])[C@H](O)COP(=O)([O-])[O-]
- alpha-D-mannose 1-phosphate [α-D-mannose 1-phosphate(2−)]: CHEBI:58409; formula C6H11O9P, charge -2; SMILES O=P([O-])([O-])O[C@H]1O[C@H](CO)[C@@H](O)[C@H](O)[C@@H]1O
Right side:
- alpha-D-mannose 1,6-bisphosphate [α-D-mannose 1,6-bisphosphate(4−)]: CHEBI:190127; formula C6H10O12P2, charge -4; SMILES O=P([O-])([O-])OC[C@H]1O[C@H](OP(=O)([O-])[O-])[C@@H](O)[C@@H](O)[C@@H]1O
- (2R)-3-phosphoglycerate [3-phosphonato-D-glycerate(3−)]: CHEBI:58272; formula C3H4O7P, charge -3; SMILES O=C([O-])[C@H](O)COP(=O)([O-])[O-]
- H(+) [hydron]: CHEBI:15378; formula H, charge 1; SMILES [H+]
Reaction SMILES (left to right): O=C(OP(=O)([O-])[O-])[C@H](O)COP(=O)([O-])[O-].O=P([O-])([O-])O[C@H]1O[C@H](CO)[C@@H](O)[C@H](O)[C@@H]1O>>O=P([O-])([O-])OC[C@H]1O[C@H](OP(=O)([O-])[O-])[C@@H](O)[C@@H](O)[C@@H]1O.O=C([O-])[C@H](O)COP(=O)([O-])[O-].[H+]
Status: approved, chemically balanced.

Enzymes curated in Swiss-Prot (3 proteins, 3 organisms):
- Homo sapiens (Human): PGM2L1, Glucose 1,6-bisphosphate synthase (Q6PCE3; physiological direction left-to-right; experimental; PMID:17804405)
- Mus musculus (Mouse): Pgm2l1, Glucose 1,6-bisphosphate synthase (Q8CAA7; physiological direction left-to-right; by similarity)
- Pongo abelii (Sumatran orangutan) (Pongo pygmaeus abelii): PGM2L1, Glucose 1,6-bisphosphate synthase (Q5R979; physiological direction left-to-right; by similarity)

Literature: PMID:17804405
